# USP10 (ubiquitin specific peptidase 10)

Organism: Homo sapiens
Source: PhosphoSitePlus regulatory sites

Modified sites with a known effect (4):
- T42 phosphorylation: SGTVLCGtQAVDKLP | function: protein stabilization; ubiquitination; intracellular localization | process: carcinogenesis, inhibited; cell growth, altered | note: regulates p53 homeostasis | PMID 20096447
- S76 phosphorylation: DTLPRTPsYSISSTL | function: enzymatic activity, induced | PMID 26876938
- S337 phosphorylation: ASGTLPVsQPKSWAS | function: protein stabilization; ubiquitination; intracellular localization | process: carcinogenesis, inhibited; cell growth, altered | note: regulates p53 homeostasis | PMID 20096447
- T674 phosphorylation: VEISRRVtLEKLPPV | domain UCH | function: intracellular localization | note: inhibits AID degradation | PMID 34983926

Protein type: DEUBIQUITINASE; EC 3.4.19.12; Protease; RNA-binding; Ubiquitin conjugating system; Ubiquitin-specific protease
UniProt: Q14694
